2-(1-hydroxyethyl)thiamine diphosphate(2-) (Homo sapiens): relations recorded in HumanCyc
Pathway Commons derived these pairs by rule from the database's reactions. Any PMIDs belong to those reactions, and may not test the pair.

2-(1-hydroxyethyl)thiamine diphosphate(2-) is produced from pyruvate; thiamine(1+) diphosphate(3-).